Type: synthetic organic, approved drug

Targets:
β1-adrenoceptor [ADRB1] (agonist; pEC50 7.9; human; PMID 40887869)
β1-adrenoceptor [ADRB1] (agonist; pKi 5.6; human; PMID 40887869)
β2-adrenoceptor [ADRB2] (agonist, selective; pEC50 9.4-10.3; human; PMID 20462258, 40887869)
β2-adrenoceptor [ADRB2] (agonist; pKi 9.0-9.4; human; PMID 40887869, 23131596)
β3-adrenoceptor [ADRB3] (agonist; pEC50 7.4; human; PMID 23131596)

Ligand: vilanterol